MNXR131152: 4-hydroxyacetophenone monooxygenase

Reaction: 4-aminoacetophenone + O2 + NADPH = (4-Aminophenyl)acetate + NADP(+) + H2O
Mass and charge balanced.
EC numbers: 1.14.13.84 (4-hydroxyacetophenone monooxygenase)

The same reaction in each source database:
- SABIO-RK 12202: H+ + NADPH + O2 + 4-Aminoacetophenone = H2O + NADP+ + (4-Aminophenyl)acetate
